The Membrane Potential-dissipating Orphan 10 Toxin, (OrtT) Family (TC 1.C.130)

Transporter Classification Database family. Class 1: Channels/Pores; subclass 1.C: Pore-Forming Toxins (Proteins and Peptides). 4 transport systems.

1.C.130.1.1  The membrane potential-dissipating orphan 10 toxin, Ort10 or YdcX of 57 aas and 2 TMSs (Islam et al. 2015; Jones et al. 2021). See family description for details. It may form a H+-conducting channel, but this is not established.
  Example: OrtT of E. coli
  Protein: ortT (P64453) - Orphan toxin OrtT - Escherichia coli (strain K12) - 2 TMS - Cell inner membrane / Multi-pass membrane protein

1.C.130.1.2  Toxin GHoT of 57 aas and 2 TMSs. GhoT is the toxic component of a type V toxin-antitoxin (TA) system. It causes membrane damage when induced by MqsR, slowing cell growth and increasing the formation of dormant persister cells. It is involved with GhoS, its antitoxin, in reducing cell growth during antibacterial stress (Cheng et al. 2014). Overexpression causes cell lysis, forming ghost cells; both effects are neutralized by expression of GhoS. Overexpression in the presence of ampicillin increases persister cell formation (persister cells exhibit antibiotic tolerance without genetic change) (Wang et al. 2012). Overexpression causes about 90-fold reduction in cellular ATP levels and dissipates the membrane potential (Cheng et al. 2014).
  Example: GhoT of E. coli
  Protein: ghoT (P64646) - Toxin GhoT - Escherichia coli (strain K12) - 2 TMS - Cell inner membrane / Multi-pass membrane protein

1.C.130.1.3  GhoT/OrtT family toxin of 61 aas and 2 TMSs.
  Example: Toxin of Hafnia paralvei
  Protein: WP_096080849.1 - GhoT/OrtT family toxin - Hafnia paralvei - 2 TMS

1.C.130.1.4  GhoT/OrtT family toxin of 61 aas and 2 TMSs.
  Example: Toxin of Obesumbacterium proteus
  Protein: WP_072053873.1 - GhoT/OrtT family toxin - Obesumbacterium proteus - 2 TMS